Organism: Arabidopsis thaliana
EC: 1.1.1.193;3.2.2.-

Function:
Pyrimidine reductase involved in the riboflavin biosynthesis pathway. Has also a non-functional N-terminal deaminase domain that lacks the catalytically essential zinc-binding residues.

Enzyme or complex: diaminohydroxyphosphoribosylaminopyrimidine deaminase (Riboflavin biosynthesis protein PYRR, chloroplastic, PYRR, UniProt Q9STY4)